2-Methyl-propanoyl-CoA + Acceptor = 2-Methylprop-2-enoyl-CoA + Reduced acceptor ( Valine,Leucine and Isoleucine degradation )

Organism: Homo sapiens
Source: INOH (Pathway Commons 12) MI0032806

Steps:

Step 1: Oxidation/reduction
Reaction: Acceptor + 2-Methyl-propanoyl-CoA <=> 2-Methylprop-2-enoyl-CoA + Reduced acceptor
Location: cell
Catalysed by: ACADM | FLJ12592 (ACAD11)
Where:
  2-Methyl-propanoyl-CoA = isobutyryl-CoA
  2-Methylprop-2-enoyl-CoA = methacrylyl-CoA
  Reduced acceptor = hydrogen donor
Follows, from another pathway: (S)-3-Hydroxy-2-methyl-propanoyl-CoA = 2-Methylprop-2-enoyl-CoA + H2O ( Valine,Leucine and Isoleucine degradation )

Participating genes (2): ACAD11, ACADM